FLII: innate immunity interactions
Curated in InnateDB. Organism: Homo sapiens.

Complex of 3 interactors (physical association). anti tag coimmunoprecipitation, fibroblast, kidney, PMID 20400501
Complex of 3 interactors (physical association). anti tag coimmunoprecipitation, fibroblast, kidney, PMID 20400501; pull down, PMID 20400501
FLII interacts with NXNL1 (physical association). anti tag coimmunoprecipitation, fibroblast, kidney, PMID 20400501
FLII interacts with NXNL2 (physical association). anti tag coimmunoprecipitation, fibroblast, kidney, PMID 20400501
FLII interacts with Nxn (physical association). anti tag coimmunoprecipitation, fibroblast, kidney, PMID 20400501; pull down, PMID 20400501